EC 1.1.1.211, long-chain-3-hydroxyacyl-CoA dehydrogenase (SABIO-RK enzyme)
Other names: long-chain-(S)-3-hydroxyacyl-CoA:NAD+ oxidoreductase; beta-hydroxyacyl-CoA dehydrogenase; long-chain 3-hydroxyacyl coenzyme A dehydrogenase; 3-hydroxyacyl-CoA dehydrogenase; LCHAD
Class: Oxidoreductases > Acting on the CH-OH group of donors > With NAD(+) or NADP(+) as acceptor

Reactions measured:
- NAD+ + (3S)-3-Hydroxyacyl-CoA <-> NADH + H+ + 3-Oxoacyl-CoA
- NAD+ + (S)-3-Hydroxyhexadecanoyl-CoA <-> NADH + H+ + 3-Oxopalmitoyl-CoA
- NAD+ + (S)-3-Hydroxytetradecanoyl-CoA <-> NADH + H+ + 3-Oxotetradecanoyl-CoA
- NAD+ + (S)-3-Hydroxydodecanoyl-CoA <-> NADH + H+ + 3-Oxododecanoyl-CoA
- NAD+ + (S)-3-Hydroxydecanoyl-CoA <-> NADH + H+ + 3-Oxodecanoyl-CoA
- NAD+ + (S)-3-Hydroxyoctanoyl-CoA <-> NADH + H+ + 3-Oxooctanoyl-CoA
- NAD+ + (S)-3-Hydroxyhexanoyl-CoA <-> NADH + H+ + 3-Oxohexanoyl-CoA